MNXR147785: 1-acyl-sn-glycero-3-phosphocholine acylhydrolase

Reaction: 1-Acyl-sn-glycero-3-phosphocholine (MNXM1107998) + H2O (WATER) = sn-glycerol 3-phosphocholine (MNXM1369256) + Fatty acid (MNXM739606)
Not balanced or not checked.
EC numbers: 3.1.1.5 (lysophospholipase)

The same reaction in each source database:
- KEGG R02746 (1-acyl-sn-glycero-3-phosphocholine acylhydrolase): 1-Acyl-sn-glycero-3-phosphocholine + H2O <=> sn-Glycero-3-phosphocholine + Fatty acid
